# Dihydrocaffeoyl-CoA
KEGG compound C21175
Also called: 3-(3,4-Dihydroxyphenyl)propanoyl-CoA; Hydrocaffeyl-CoA

Properties:
Formula: C30H44N7O19P3S
Exact mass: 931.1626
Mol weight: 931.6921

Reactions:
Dihydrocaffeoyl-CoA + Caffeate <=> 3,4-Dihydroxyphenylpropanoate + Caffeoyl-CoA (R11206, EC 2.8.3.23)
Dihydrocaffeoyl-CoA + 2 NAD+ + 2 Reduced ferredoxin <=> Caffeoyl-CoA + 2 NADH + 2 Oxidized ferredoxin (R11674, EC 1.3.1.108)

Cross-references:
PubChem: 313369435
